Left side:
- (E)-sinapyl alcohol [trans-sinapyl alcohol]: CHEBI:64557; formula C11H14O4, charge 0; SMILES COc1cc(/C=C/CO)cc(OC)c1O
- O2 [dioxygen]: CHEBI:15379; formula O2, charge 0; SMILES O=O
Right side:
- (E)-sinapaldehyde: CHEBI:27949; formula C11H12O4, charge 0; SMILES COc1cc(/C=C/C=O)cc(OC)c1O
- H2O2 [hydrogen peroxide]: CHEBI:16240; formula H2O2, charge 0; SMILES OO
Reaction SMILES (left to right): COC1=CC(/C=C/CO)=CC(OC)=C1O.O=O>>[H]C(=O)/C=C/C1=CC(OC)=C(O)C(OC)=C1.[H]OO[H]
Status: approved, chemically balanced.

Enzymes curated in Swiss-Prot (1 proteins, 1 organisms):
- Nesocodon mauritianus (Blue Mauritius bellflower) (Wahlenbergia mauritiana): NEC3, Sinalpyl alcohol oxidase Nec3 (P0DO52; physiological direction left-to-right; experimental; PMID:35074876)

Literature: PMID:35074876

These participants make up RHEA:72031: (E)-sinapyl alcohol + O2 = (E)-sinapaldehyde + H2O2
